Curated chemical-gene interactions, Comparative Toxicogenomics Database
Organism: Alligator mississippiensis

The compound results in increased expression of mRNA:
- ESR2 (PMID 16713641)

Compound: Metyrapone (MeSH D008797)
